Kinase: MAPK14 (mitogen-activated protein kinase 14)
Species: Bos taurus
Database: PhosphoSitePlus kinase-substrate dataset
Notation: residue and position, then seven residues on each side, with modifiable residues in lower case

Substrates (1):
- CALD1 (caldesmon 1): S531 QSVDKVTsPTKV___ (in vivo, human kinase)
